One subsystem of iAB_RBC_283, a genome-scale metabolic model of Homo sapiens: 7 reactions and 3 genes.

reaction | equation | compartment | EC | gene rule | PMID
UDP-glucuronate glucuronohydrolase | H2O + UDP-D-glucuronate -> D-Glucuronate + H+ + UDP | cytosol | 2.4.1.17 | - | -
Gulonate dehydrogenase | D-Glucuronate + H+ + NADPH <-> L-gulonate + NADP+ | cytosol | 1.1.1.19, 1.1.1.2 | - | -
L-gulonate 3-dehydrogenase | L-gulonate + NAD+ <-> 3-Dehydro-L-gulonate + H+ + NADH | cytosol | 1.1.1.45 | CRYL1 | -
Dehydro-L-gulonate decarboxylase | 3-Dehydro-L-gulonate + H+ <-> CO2 + L-Xylulose | cytosol | 4.1.1.34 | - | -
Xylulose reductase | H+ + NADPH + L-Xylulose <-> NADP+ + Xylitol | cytosol | 1.1.1.10 | DCXR [Dcxr_AT1] | -
Xylitol dehydrogenase  D xyulose forming | NAD+ + Xylitol <-> H+ + NADH + D-Xylulose | cytosol | 1.1.1.14, 1.1.1.9 | - | -
Xylulokinase | ATP + D-Xylulose -> ADP + H+ + D-Xylulose 5-phosphate | cytosol | 2.7.1.17 | XYLB [Xylb_AT1] | -

Subsystem: Pentose and Glucuronate Interconversions